HypR regulon
Pseudomonas aeruginosa PAO1, RegPrecise 3

Biological process: Proline and 4-hydrohyproline utilization
Effector: Proline; 4-hydroxyproline
Regulator family: GntR/Others
Regulator locus tag: PA1269
Regulog: HypR - Pseudomonadaceae
Regulator type: Transcription factor
Regulation mode: activator (repressor)
Size: 11 genes in 3 operons
Method: comparative genomics reconstruction; positions are relative to the first gene's start codon

Regulated operons:
Operon hypR-hypE-hypO
  Site: TTCGTATACAAT at -61 (score 4.5)
  hypR (PA1269): Predicted regulator for proline and hydrohyproline utilization, GntR family
  hypE (PA1268): Proline racemase /4-hydroxyproline epimerase (EC 5.1.1.8)
  hypO (PA1267): D-amino acid dehydrogenase (EC 1.4.99.1) family protein in hydroxy-L-proline catabolic cluster
Operon hypM-hypX-hypN-hypP-hypQ-hypY
  Site: ATCGTATACGAA at -67 (score 3.8)
  hypM (PA1260): Predicted hydroxyproline ABC transporter, substrate-binding protein
  hypX (PA1259): Putative citrate/isocitrate isomerase or aconitase ## predicted from clustering to proline racemase
  hypN (PA1258): Predicted hydroxyproline ABC transporter, permease protein
  hypP (PA1257): Predicted hydroxyproline ABC transporter, permease protein
  hypQ (PA1256): Predicted hydroxyproline ABC transporter, ATP-binding protein
  hypY (PA1255): Proline racemase /4-hydroxyproline epimerase (EC 5.1.1.8)
Operon hypD-hypH
  Site: TTCGTATACGAA at -32 (score 3.7)
  hypD (PA1254): 1-pyrroline-4-hydroxy-2-carboxylate deaminase (EC 3.5.4.22) # predicted
  hypH (PA1253): Ketoglutarate semialdehyde dehydrogenase (EC 1.2.1.26) # hydroxy-L-proline-inducible
